CKMT1B (Homo sapiens): relations recorded in Recon X
The pairs below are inferred automatically from reactions and complexes. Any citations are for those, not for the pair itself.

CKMT1B controls consumption of N-phosphocreatinate(2-) [PMID 1917943, 2914937]; creatine [PMID 1917943, 2914937].
CKMT1B controls production of N-phosphocreatinate(2-) [PMID 1917943, 2324105, 2914937, 9722522, 10674997, 11154064 and 2 more]; creatine [PMID 1917943, 2914937].